Ortholog: 2-iminoacetate synthase
KEGG ortholog K03150
Symbol: thiH
EC: 4.1.99.19

## Reactions catalysed
  L-Tyrosine + S-Adenosyl-L-methionine + Reduced acceptor <=> Iminoglycine + 4-Cresol + 5'-Deoxyadenosine + L-Methionine + Acceptor (R10246)

## Pathways
  Thiamine metabolism (map00730)
  Metabolic pathways (map01100)
  Biosynthesis of cofactors (map01240)

## Modules
  Thiamine biosynthesis, prokaryotes, AIR (+ DXP/tyrosine) => TMP/TPP (M00127)

## Functional classification
  Enzymes > 4. Lyases > 4.1  Carbon-carbon lyases > 4.1.99  Other carbon-carbon lyases > 4.1.99.19  2-iminoacetate synthase

## Genes in model organisms
  Escherichia coli K-12 MG1655: thiH

## Cross-references
  COG: COG1060
  GO: 0036355

## References
  Kriek M et al. Thiamine biosynthesis in Escherichia coli: identification of the intermediate and by-product derived from tyrosine. Angew Chem Int Ed Engl 46:9223-6 (2007) doi:10.1002/anie.200702554
